enviPath rule 5-unsubstituted-1,2,3-Trihydroxybenzenoid > 1,3,5-Trihydroxybenzenoid: [H:11][#8:10]-[c:9]1[c:6][c:1]([H])[c:7][c:8](-[#8:13][H:14])[c:4]1-[#8][H]>>[H:11][#8:10]-[c:9]1[c:6][c:1](-[#8])[c:7][c:8](-[#8:13][H:14])[c:4]1

[H:11][#8:10]-[c:9]1[c:6][c:1]([H])[c:7][c:8](-[#8:13][H:14])[c:4]1-[#8][H]
[H:11][#8:10]-[c:9]1[c:6][c:1](-[#8])[c:7][c:8](-[#8:13][H:14])[c:4]1